SEED subsystem: Phosphate metabolism

Functional roles, each with the reactions it catalyses.

Inorganic pyrophosphatase (EC 3.6.1.1)
  H2O + PPi => 2 Phosphate + H+ (rxn00001)
Manganese-dependent inorganic pyrophosphatase (EC 3.6.1.1)
  H2O + PPi => 2 Phosphate + H+ (rxn00001)
NAD(P) transhydrogenase alpha subunit (EC 1.6.1.2)
  NAD + NADPH <=> NADH + NADP (rxn00083)
  NADH [inside] + NADP [inside] + 2 H+ [outside] <=> NAD [inside] + NADPH [inside] + 2 H+ [inside] (rxn10125)
NAD(P) transhydrogenase subunit beta (EC 1.6.1.2)
  NAD + NADPH <=> NADH + NADP (rxn00083)
  NADH [inside] + NADP [inside] + 2 H+ [outside] <=> NAD [inside] + NADPH [inside] + 2 H+ [inside] (rxn10125)
Soluble pyridine nucleotide transhydrogenase (EC 1.6.1.1)
  NAD + NADPH <=> NADH + NADP (rxn00083)
  NADH [inside] + NADP [inside] + 2 H+ [outside] <=> NAD [inside] + NADPH [inside] + 2 H+ [inside] (rxn10125)
Alkaline phosphatase (EC 3.1.3.1)
  H2O + Glycerone-phosphate => Phosphate + Glycerone (rxn00743)
  H2O + 4-Nitrophenyl phosphate => Phosphate + PNP (rxn02166)
  3 H2O + 7,8-Dihydroneopterin 3'-triphosphate => 3 Phosphate + 2 H+ + Dihydroneopterin (rxn03167)
Guanosine-5'-triphosphate,3'-diphosphate pyrophosphatase (EC 3.6.1.40)
  H2O + Guanosine 5'-triphosphate,3'-diphosphate => Phosphate + H+ + Guanosine 3',5'-bis(diphosphate) (rxn02449)
Phosphate ABC transporter, periplasmic phosphate-binding protein PstS (TC 3.A.1.7.1)
  H2O [inside] + ATP [inside] + Phosphate [outside] => ADP [inside] + 2 Phosphate [inside] + H+ [inside] (rxn05145)
Phosphate transport ATP-binding protein PstB (TC 3.A.1.7.1)
  H2O [inside] + ATP [inside] + Phosphate [outside] => ADP [inside] + 2 Phosphate [inside] + H+ [inside] (rxn05145)
Phosphate transport system permease protein PstC (TC 3.A.1.7.1)
  H2O [inside] + ATP [inside] + Phosphate [outside] => ADP [inside] + 2 Phosphate [inside] + H+ [inside] (rxn05145)
Low-affinity inorganic phosphate transporter
  Phosphate [outside] + H+ [outside] <=> Phosphate [inside] + H+ [inside] (rxn05312)
  PPi [outside] + H+ [outside] <=> PPi [inside] + H+ [inside] (rxn11268)
Probable low-affinity inorganic phosphate transporter
  Phosphate [outside] + H+ [outside] <=> Phosphate [inside] + H+ [inside] (rxn05312)
  PPi [outside] + H+ [outside] <=> PPi [inside] + H+ [inside] (rxn11268)
1-acyl-sn-glycerol-3-phosphate acyltransferase (EC 2.3.1.51)
  H+ + Dodecanoyl-ACP + 1-dodecanoyl-sn-glycerol 3-phosphate <=> ACP + 1,2-didodecanoyl-sn-glycerol 3-phosphate (rxn08083)
  H+ + Myristoyl-ACP + 1-tetradecanoyl-sn-glycerol 3-phosphate <=> ACP + 1,2-ditetradecanoyl-sn-glycerol 3-phosphate (rxn08084)
  H+ + Tetradecenoyl-ACP + 1-tetradec-7-enoyl-sn-glycerol 3-phosphate <=> ACP + 1,2-ditetradec-7-enoyl-sn-glycerol 3-phosphate (rxn08085)
  H+ + Palmitoyl-ACP + 1-hexadecanoyl-sn-glycerol 3-phosphate <=> ACP + 1,2-dihexadecanoyl-sn-glycerol 3-phosphate (rxn08086)
  H+ + Hexadecenoyl-ACP + 1-hexadec-9-enoyl-sn-glycerol 3-phosphate <=> ACP + 1,2-dihexadec-9-enoyl-sn-glycerol 3-phosphate (rxn08087)
  2 H+ + Octadecanoyl-ACP + 1-octadecanoyl-sn-glycerol 3-phosphate <=> ACP + 1,2-dioctadecanoyl-sn-glycerol 3-phosphate (rxn08088)
  H+ + Octadecenoyl-ACP + 1-octadec-11-enoyl-sn-glycerol 3-phosphate <=> ACP + 1,2-dioctadec-11-enoyl-sn-glycerol 3-phosphate (rxn08089)
  Palmitoyl-CoA + 1-hexadecanoyl-sn-glycerol 3-phosphate <=> CoA + 1,2-dihexadecanoyl-sn-glycerol 3-phosphate (rxn10211)
  H+ + Myristoyl-CoA + 1-tetradecanoyl-sn-glycerol 3-phosphate <=> CoA + 1,2-ditetradecanoyl-sn-glycerol 3-phosphate (rxn10212)
  H+ + strcoa + 1-octadecanoyl-sn-glycerol 3-phosphate <=> CoA + 1,2-dioctadecanoyl-sn-glycerol 3-phosphate (rxn10213)
  fa11coa + 1-isoheptadecanoyl-sn-glycerol 3-phosphate <=> CoA + H+ + 1,2-diisoheptadecanoyl-sn-glycerol 3-phosphate (rxn10214)
  fa12coa + 1-anteisoheptadecanoyl-sn-glycerol 3-phosphate <=> CoA + H+ + 1,2-dianteisoheptadecanoyl-sn-glycerol 3-phosphate (rxn10215)
  fa1coa + 1-isotetradecanoyl-sn-glycerol 3-phosphate <=> CoA + H+ + 1,2-diisotetradecanoyl-sn-glycerol 3-phosphate (rxn10216)
  fa3coa + 1-isopentadecanoyl-sn-glycerol 3-phosphate <=> CoA + H+ + 1,2-diisopentadecanoyl-sn-glycerol 3-phosphate (rxn10217)
  fa4coa + 1-anteisopentadecanoyl-sn-glycerol 3-phosphate <=> CoA + H+ + 1,2-dianteisopentadecanoyl-sn-glycerol 3-phosphate (rxn10218)
  fa6coa + 1-isohexadecanoyl-sn-glycerol 3-phosphate <=> CoA + H+ + 1,2-diisohexadecanoyl-sn-glycerol 3-phosphate (rxn10219)
Sodium-dependent phosphate transporter
  Phosphate [outside] + 3 Na+ [outside] <=> Phosphate [inside] + 3 Na+ [inside] (rxn05313)

Class: Phosphorus Metabolism